The LINC complex and the YAP/TAZ pathway are canonical signaling pathways that transduce mechanical forces to the nucleus
Mechano-modulation of nuclear events regulating oligodendrocyte progenitor gene expression. Eric Tsai, et al. Glia. 2019 Jul;67(7):1229-1239. PMC6830882, F2

The LINC complex and the YAP/TAZ pathway are canonical signaling pathways that transduce mechanical forces to the nucleus. The LINC complex interacts with the actin cytoskeleton (a). Forces applied to the cellular membrane are propagated through focal adhesions and actin fibers, activating the LINC complex and inducing changes in chromosomal structure and gene expression. In addition to LINC complex activation, force application also induces activation of the transcriptional co-activators YAP/TAZ and of the transcription factor TEAD (b). The application of physical forces induces actin stress fiber formation, which inhibits phosphorylation and subsequent degradation of YAP/TAZ. YAP/TAZ then translocate to the nucleus to bind TEAD and activate gene expression
